PathWhiz reactions with no enzyme recorded

Promoter => Chaperone protein DnaK
Chaperone protein DnaK => terminator
Chaperone protein DnaJ => terminator
Riboflavin biosynthesis protein RibF => riboflavin kinase
Isoleucine--tRNA ligase => isoleucyl-tRNA synthetase
Peptidyl-prolyl cis-trans isomerase FkpB => FKBP-type 16 kDa peptidyl-prolyl cis-trans isomerase
1-hydroxy-2-methyl-2-(E)-butenyl 4-diphosphate reductase => 4-hydroxy-3-methylbut-2-enyl diphosphate reductase
1-hydroxy-2-methyl-2-(E)-butenyl 4-diphosphate reductase => ρ-independent terminator
Promoter => Riboflavin biosynthesis protein RibF
Carbamoyl phosphate synthetase small chain => carbamoyl phosphate synthetase
Carbamoyl-phosphate synthase large chain => carbamoyl phosphate synthetase
Carbamoyl-phosphate synthase large chain => ρ-independent terminator
Promoter => Carbamoyl phosphate synthetase small chain
probable carnitine transporter => L-carnitine/gamma-butyrobetaine antiporter
probable carnitine operon oxidoreductase CaiA => crotonobetainyl-CoA reductase
L-carnitine dehydratase => γ-butyrobetainyl-CoA:carnitine CoA transferase
probable crotonobetaine/carnitine-CoA ligase => carnitine-CoA ligase
carnitine racemase => crotonobetainyl-CoA hydratase
carnitine operon protein CaiE => Putative transferase
Promoter => probable carnitine transporter
carnitine operon protein CaiE => terminator
FixA protein => Putative electron transfer flavoprotein
FixB protein => Putative electron transfer flavoprotein FixB
FixC protein => Putative oxidoreductase FixC
Putative frerredoxin FixX => Ferredoxin-like protein FixX
Putative frerredoxin FixX => terminator
Promoter => FixA protein
peptidyl prolyl isomerase; survival protein SurA precursor => Peptidyl-prolyl cis-trans isomerase SurA
pyridoxine and pyridoxal phosphate biosynthesis =>  4-hydroxy-L-threonine phosphate dehydrogenase, NAD-dependent
ApaG protein => Protein ApaG
diadenosine tetraphosphatase => Bis(5'-nucleosyl)-tetraphosphatase
Promoter => peptidyl prolyl isomerase; survival protein SurA precursor
diadenosine tetraphosphatase => terminator
L-arabinose isomerase => Extragenic sites
Extragenic sites => L-ribulose 5 phosphate 4-epimerase 
L-ribulose 5 phosphate 4-epimerase  => L-ribulose-5-phosphate 4-epimerase AraD
Promoter => L-ribulokinase
L-ribulose 5 phosphate 4-epimerase  => ρ-independent terminator
 Arabinose operon regulatory protein + Arabinose => AraC activator
operator => Activator binding site
Leu operon leader peptide => leu Operon leader peptide
2-isopropylmalate synthase ;α-isopropylmalate synthase => 2-isopropylmalate synthase
3-isopropylmalate dehydrogenase  => 3-isopropylmalate dehydrogenase
3-isopropylmalate dehydratase small subunit  => 3-isopropylmalate dehydratase
Promoter => Leu operon leader peptide
Leu operon leader peptide => ρ-independent terminator
3-isopropylmalate dehydratase small subunit  => ρ-independent terminator
acetolactate synthase III small subunit => acetolactate synthase / acetohydroxybutanoate synthase 3
acetolactate synthase III => acetolactate synthase / acetohydroxybutanoate synthase 3
acetolactate synthase III small subunit => terminator
Promoter => acetolactate synthase III
Promoter => Transcriptional regulator MraZ
Promoter => Ribosomal RNA small subunit methyltransferase H
Promoter => Cell division protein FtsL
Peptidoglycan D,D-transpeptidase FtsI => essential cell division protein FtsI; penicillin-binding protein 3
UDP-N-acetylmuramoyl-L-alanyl-D-glutamate--2,6-diaminopimelate ligase => UDP-N-acetylmuramoylalanyl-D-glutamate 2,6-diaminopimelate ligase
UDP-N-acetylmuramoyl-tripeptide--D-alanyl-D-alanine ligase => D-alanyl-D-alanine-adding enzyme
Phospho-N-acetylmuramoyl-pentapeptide-transferase =>  phospho-N-acetylmuramoyl-pentapeptide transferase
UDP-N-acetylmuramoylalanine--D-glutamate ligase => MurD synthetase
transferase in peptidoglycan synthesis => N-acetylglucosaminyl transferase
L-alanine-adding enzyme => UDP-N-acetylmuramate-alanine ligase
(ddl) D-alanine-D-alanine ligase B => D-alanine ligase
Promoter => Cell division protein FtsQ
Promoter => Cell division protein FtsA
Promoter => Cell division protein FtsZ
Promoter => UDP-3-O-acyl-N-acetylglucosamine deacetylase
UDP-3-O-acyl-N-acetylglucosamine deacetylase => ρ-independent terminator
RcsB => Promoter
codB cytosine transport protein => Cytosine permease
codA cytosine deaminase => cytosine deaminase
codA cytosine deaminase => terminator
Promoter => codB cytosine transport protein
ATP-dependent clp protease proteolytic subunit => ATP-dependent Clp protease proteolytic subunit
ATP-dependent protease ATPase subunit => ATP-dependent Clp protease ATP-binding subunit ClpX
ATP-dependent protease ATPase subunit => ρ-independent terminator
Promoter => ATP-dependent clp protease proteolytic subunit
bioB => biotin synthase
bioF => 8-amino-7-oxononanoate synthase
bioC => Malonyl-[ACP] methyltransferase
bioD => dethiobiotin synthase
Promoter => bioB
biotin-[acetyl-CoA carboxylase] synthetase + biotin carboxyl carrier protein => BirA-AccB complex
bioD => terminator
cytochrome bd-II oxidase subunit I => cytochrome bd-II terminal oxidase
cytochrome bd-II oxidase subunit II => cytochrome bd-II terminal oxidase
periplasmic phosphoanhydride phosphohydrolase precursor => acid phosphatase
Promoter => cytochrome bd-II oxidase subunit I
Promoter => periplasmic phosphoanhydride phosphohydrolase precursor
fused mannose-specific PTS enzymes: IIA component/IIB component => mannose PTS permease
mannose-specific enzyme IIC component of PTS => mannose PTS permease
mannose-specific enzyme IID component of PTS => mannose PTS permease
Promoter => fused mannose-specific PTS enzymes: IIA component/IIB component
Activator-(CAP) binding site => Class II promoter
Class II promoter => fused mannose-specific PTS enzymes: IIA component/IIB component
mannose-specific enzyme IID component of PTS => terminator
Ammonium => Maleic acid
beta-D-Fructofuranose 1-phosphate + Cra DNA-binding transcriptional dual regulator => Cra-fructose-1-phosphate
NagC + N-Acetyl-D-Glucosamine 6-Phosphate => NagC-NAcGlc-6-P
L-arabinose binding preprotein => L-arabinose-binding periplasmic protein
high-affinity L-arabinose transport system => Arabinose import ATP-binding protein
high-affinity L-arabinose transport system; membrane protein => L-arabinose transport system permease protein
 D-phenylalanine + Allocystathionine => Aspartylglycosamine
high-affinity L-arabinose transport system; membrane protein => terminator
Promoter => L-arabinose binding preprotein
CRP-binding site => Promoter
AraC Binding Site => CRP-binding site
 Arabinose operon regulatory protein + α-L-arabinopyranose => AraC-arabinose
colicin V production protein  => Colicin V production protein
amidophosphoribosyltransferase => amidophosphoribosyl transferase
3-octaprenyl-4-hydroxybenzoate carboxy-lyase => Flavin prenyltransferawe UbiX
3-octaprenyl-4-hydroxybenzoate carboxy-lyase => ρ-independent terminator
Promoter => colicin V production protein 
bifunctional folylpolyglutamate synthase/ dihydrofolate synthase => bifunctional folylpolyglutamate synthetase / dihydrofolate synthetase
membrane-anchored periplasmic protein involved in septation => Cell division protein DedD
membrane-anchored periplasmic protein involved in septation => ρ-independent terminator
Promoter => bifunctional folylpolyglutamate synthase/ dihydrofolate synthase
sugar phosphotransferase HPr => HPr
PEP-protein phosphotransferase of PTS system => PTS enzyme I
glucose-specific enzyme IIA component of PTS =>  N-acetylmuramic acid PTS permease
glucose-specific enzyme IIA component of PTS => ρ-independent terminator
Promoter => sugar phosphotransferase HPr
pyridoxine 5'-phosphate synthase => Pyridoxine 5'-phosphate synthase
holo-[acyl-carrier-protein] synthase 1 => Holo-[acyl-carrier-protein] synthase
Promoter => Ribonuclease 3
Promoter => pyridoxine 5'-phosphate synthase
holo-[acyl-carrier-protein] synthase 1 => terminator
3-deoxy-D-arabino-heptulosonate-7-phosphate synthase, tyrosine-repressible => 2-dehydro-3-deoxyphosphoheptonate aldolase
3-deoxy-D-arabino-heptulosonate-7-phosphate synthase, tyrosine-repressible => DAHP Synthase AroF
 fused chorismate mutase T/prephenate dehydrogenase => chorismate mutase:tyrA
 fused chorismate mutase T/prephenate dehydrogenase => ρ-independent terminator
Promoter => 3-deoxy-D-arabino-heptulosonate-7-phosphate synthase, tyrosine-repressible
glycine cleavage complex lipoylprotein  => Glycine cleavage system
glycine decarboxylase, PLP-dependent, subunit P of glycine cleavage complex => Glycine cleavage system